Reaction: 6-aminopenicillanate [side 1] = 6-aminopenicillanate [side 2]
Mass and charge balanced. Transport between compartments.

The same reaction in each source database:
- BiGG: 6 Aminopenicillanic acid C8H12N2O3S [periplasm] = 6 Aminopenicillanic acid C8H12N2O3S [extracellular]
- BiGG: 6 Aminopenicillanic acid C8H12N2O3S [model boundary] = 6 Aminopenicillanic acid C8H12N2O3S [extracellular]

Names: 6 aminopenicillanic acid transport via outer membrane porin; 6 amino penicillanic acid exchange

Source identifiers: BiGG 6APAt1, BiGG EX_6apa_e
MetaNetX MNXR95094
